A biochemical reaction

Equation:
all-trans-Polyprenyl diphosphate + 4-Hydroxybenzoate <=> 4-Hydroxy-3-polyprenylbenzoate + Diphosphate

Compounds:
- Diphosphate (C00013, H4P2O7)
- 4-Hydroxybenzoate (C00156, C7H6O3)
- all-trans-Polyprenyl diphosphate (C05847, C5H12O7P2(C5H8)n)
- 4-Hydroxy-3-polyprenylbenzoate (C05848, C12H14O3(C5H8)n)

Substrate-product pairs:
- 4-Hydroxybenzoate / 4-Hydroxy-3-polyprenylbenzoate (RC00209)
- all-trans-Polyprenyl diphosphate / 4-Hydroxy-3-polyprenylbenzoate (RC02895)

Pathways:
- Ubiquinone and other terpenoid-quinone biosynthesis (map00130)
- Metabolic pathways (map01100)
- Biosynthesis of secondary metabolites (map01110)
- Biosynthesis of cofactors (map01240)

Modules:
- Ubiquinone biosynthesis, prokaryotes, chorismate (+ polyprenyl-PP) => ubiquinol (M00117)
- Ubiquinone biosynthesis, eukaryotes, 4-hydroxybenzoate + polyprenyl-PP => ubiquinol (M00128)

This reaction is polyisopentenylpyrolinate:4-hydroxybenzoate nonaprenyltransferase.
KEGG reaction R05000

Enzymes:
- 4-hydroxybenzoate polyprenyltransferase (EC 2.5.1.39)

Orthologs:
- 4-hydroxybenzoate polyprenyltransferase (ubiA, K03179): E. coli ubiA
- 4-hydroxybenzoate polyprenyltransferase (COQ2, K06125): human COQ2; budding yeast COQ2; Arabidopsis PPT1

Comment:
- general reaction (see R05616, R07273 and R05615)

Cross-references:
- RHEA: 44507

References:
- Meganathan R. Ubiquinone biosynthesis in microorganisms. FEMS Microbiol Lett 203:131-9 (2001) PMID:11583838
